# KLRC2
Organism: Homo sapiens
Identifier: P26717
Protein name: NKG2-C type II integral membrane protein

Regulation collected from pathway and interaction resources:
HLA-E (HLA class I histocompatibility antigen, alpha chain E) activates KLRC2 [CellChatDB, CellPhoneDB, CellTalkDB, Fantom5, HINT, HPMR, HPRD, Ramilowski2015, Wang, connectomeDB2020, iTALK; PMID 26697006, 9103421, 9486650, 91]
B2M (Beta-2-microglobulin) acts on KLRC2 [CellTalkDB, Reactome; PMID 32196115]
Signalling regulators without a cited paper, each activates KLRC2: HLA-A, HLA-B, HLA-C, HLA-F, HLA-G [Wang]
Binding partners, no direction known: KLRD1 [HPMR, HPRD, InnateDB, IntAct, Lit-BM-17, Wang; PMID 9486650, 10320637, 18448674, 32575403, 18083576, 8943374]; TYROBP [InnateDB, SPIKE, Wang; PMID 15845448, 20890284, 19254476]

Intercellular roles and location: cell surface, extracellular, intracellular, plasma membrane, plasma membrane transmembrane, receptor, transmembrane